A KEGG ortholog group

[Pathways]
- ABC transporters (map02010)

[Functional classification]
- KEGG Orthology (KO) > Brite Hierarchies > Protein families: signaling and cellular processes > Transporters
- Transporters > ABC transporters, prokaryotic type > Saccharide, polyol, and lipid transporters > Oligogalacturonide transporter

This ortholog is oligogalacturonide transport system permease protein.
KEGG ortholog K10194
Symbol: togN

[Cross-references]
- COG: COG0395
- TC: 3.A.1.1.11

[References]
- Schneider E. ABC transporters catalyzing carbohydrate uptake. Res Microbiol 152:303-10 (2001) doi:10.1016/S0923-2508(01)01201-3
- Hugouvieux-Cotte-Pattat N and Reverchon S. Two transporters, TogT and TogMNAB, are responsible for oligogalacturonide uptake in Erwinia chrysanthemi 3937. Mol Microbiol 41:1125-32 (2001) doi:10.1046/j.1365-2958.2001.02565.x
